Organism: Homo sapiens
Source: miRTarBase
Content: experimentally tested microRNA to target interactions; genes are those of the organism named

Weak evidence from HITS-CLIP, PMID 19536157 (7):
- ZSCAN25 (zinc finger and SCAN domain containing 25)
- HLA-B (major histocompatibility complex, class I, B)
- ARHGAP40 (Rho GTPase activating protein 40)
- DAO (D-amino acid oxidase)
- SLC39A11 (solute carrier family 39 member 11)
- SLC2A8 (solute carrier family 2 member 8)
- STAC (SH3 and cysteine rich domain)

Weak evidence from HITS-CLIP, PMID 23313552 (4):
COX6B1, PCP4L1, PHLDA2, SERPINH1

Weak evidence from HITS-CLIP, PMID 23824327 (12):
ASB6, ELK1, ESRRG, GDE1, LLGL1, MED28, POU2F3, PTDSS2, RAD54L2, SFT2D2, TET3, TIAL1

Weak evidence from HITS-CLIP, PMID 27418678 (1):
MATCAP1

Weak evidence from HITS-CLIP, PMID 28735896 (1):
MAN2B2

Weak evidence from PAR-CLIP, PMID 20371350 (10):
ANKRD13B, CACNA1C, CDK2, DMRT2, NF2, RNF4, SAMD4B, TAF8, TSKU, ZNF703

Weak evidence from PAR-CLIP, PMID 21572407 (1):
- PRELID1 (PRELI domain containing 1)

Weak evidence from PAR-CLIP, PMID 22012620 (2):
- FADS6 (fatty acid desaturase 6)
- PODXL (podocalyxin like)

Weak evidence from PAR-CLIP, PMID 22100165 (3):
RGS6 TFPI TIMM8B

Weak evidence from PAR-CLIP, PMID 23446348 (2):
- ATP8B1 (ATPase phospholipid transporting 8B1)
- SPTBN2 (spectrin beta, non-erythrocytic 2)

Weak evidence from PAR-CLIP, PMID 23592263 (25):
CCNF CDCA8 CHAC1 FARSA HIC2 HMOX1 KBTBD12 MAP3K9 MYL12A NDOR1 PHF19 PLXND1 POM121C PPP1R11 PRRC2B RTBDN SLC27A1 SLC35H1 SYNGR2 TMEM109 TMEM63C TMEM91 UNK VAV3 VPS37C

Weak evidence from PAR-CLIP, PMID 26701625 (39):
- ABL1 (ABL proto-oncogene 1, non-receptor tyrosine kinase)
- ADGRL1 (adhesion G protein-coupled receptor L1)
- AKT1S1 (AKT1 substrate 1)
- BARX2 (BARX homeobox 2)
- CAPN15 (calpain 15)
- CBX6 (chromobox 6)
- CDC37 (cell division cycle 37, HSP90 cochaperone)
- CLDN4 (claudin 4)
- COL1A1 (collagen type I alpha 1 chain)
- DLG5 (discs large MAGUK scaffold protein 5)
- FBXW8 (F-box and WD repeat domain containing 8)
- FGF19 (fibroblast growth factor 19)
- FOXJ2 (forkhead box J2)
- FOXK1 (forkhead box K1)
- FSCN1 (fascin actin-bundling protein 1)
- INAFM1 (InaF motif containing 1)
- INTS3 (integrator complex subunit 3)
- KCNH2 (potassium voltage-gated channel subfamily H member 2)
- MAP1S (microtubule associated protein 1S)
- MAPKAPK2 (MAPK activated protein kinase 2)
- NAA40 (N-alpha-acetyltransferase 40, NatD catalytic subunit)
- NCKAP5L (NCK associated protein 5 like)
- NECTIN1 (nectin cell adhesion molecule 1)
- NFIC (nuclear factor I C)
- NFIX (nuclear factor I X)
- PEX26 (peroxisomal biogenesis factor 26)
- PKM (pyruvate kinase M1/2)
- PTPA (protein phosphatase 2 phosphatase activator)
- REXO1 (RNA exonuclease 1 homolog)
- RNF40 (ring finger protein 40)
- SLC7A1 (solute carrier family 7 member 1)
- SOCS7 (suppressor of cytokine signaling 7)
- TFAP4 (transcription factor AP-4)
- TRAF7 (TNF receptor associated factor 7)
- TRIM28 (tripartite motif containing 28)
- U2AF2 (U2 small nuclear RNA auxiliary factor 2)
- XPC (XPC complex subunit, DNA damage recognition and repair factor)
- ZBTB46 (zinc finger and BTB domain containing 46)
- ZC3H7B (zinc finger CCCH-type containing 7B)

Weak evidence from PAR-CLIP, PMID 27292025 (12):
KDM6B H2AC19 MYBL2 KLK4 UBALD2 SLC12A7 ABCG8 SKI ORC6 MDK H2AC18 SLC10A3

microRNA: hsa-miR-4492
